Shedding and cleavage of transmembrane mucins
Transmembrane Mucins: Signaling Receptors at the Intersection of Inflammation and Cancer. Jos P.M. van Putten, et al. J Innate Immun. 2017 May;9(3):281-299. PMC5516414, F3

Shedding and cleavage of transmembrane mucins. Transmembrane mucin extracellular domains can be released from the surface and can be detected in many biological fluids. The intracellular tail, and in some cases the full-length protein, is reported to localize to the nucleus. Several mechanisms of transmembrane mucin shedding and cleavage have been reported. a Shedding of the transmembrane mucin extracellular domain from the SEA domain. b Cleavage of the extracellular domain by metalloproteases or sheddases. It remains to be established if release of the extracellular domain leads to phosphorylation and activation of the intracellular tail and the initiation of signaling pathways. c RIP pathway; cleavage of the intracellular tail by a γ-secretase after release of the extracellular domain.
